# Aluminum compounds antacid
KEGG drug group DG01680

[Class]
* Gastrointestinal agent
* DG01975  Agents for peptic ulcer
* DG01954  Antacid

[Members]
* D02416  Aluminum hydroxide (USP); Aluminum hydroxide, dried (USP); Dried aluminum hydroxide gel (JP19)  <JP>
* D02807  Algeldrate (USAN/INN)
* D02862  Aluminum phosphate (USP)
* D03827  Dihydroxyaluminum sodium carbonate (USP)
* D02012  Dihydroxyaluminum aminoacetate (JAN/USP)
* Aluminum silicate
* D03236  Synthetic aluminum silicate (JP19)
* D03237  Natural aluminum silicate (JP19)
* D04393  Aluminum hydroxide and magnesium hydroxide  <JP>
